EC 4.1.2.47: (S)-hydroxynitrile lyase (BRENDA) (part 5 of 5)
Reaction: an aliphatic (S)-hydroxynitrile = cyanide + an aliphatic aldehyde or ketone

von Langermann, J.; Nedrud, D.M.; Kazlauskas, R.J. Increasing the reaction rate of hydroxynitrile lyase from Hevea brasiliensis toward mandelonitrile by copying active site residues from an esterase that accepts aromatic esters (2014), ChemBioChem, 15, 1931-1938 .
Organisms: Hevea brasiliensis
Variants: C81L (1.3fold increase in kcat for racemic mandelonitrile); C81L (the mutant has high enantioselectivity towards (R)-mandelonitrile with a kcat value 1.3times higher compared to the wild type enzyme); F125T (2.6fold increase in kcat for racemic mandelonitrile, 4.5fold increase in specificity constants (kcat/Km) for racemic mandelonitrile); F125T (the mutant has high enantioselectivity towards (R)-mandelonitrile with a kcat value 2.6times and a kcat/Km value 4.5times higher compared to the wild type enzyme); F125T/L146M (the mutant shows higher specific activity towards racemic mandelonitrile compared to the wild type enzyme); F125T/Y133F (the mutant shows higher specific activity towards racemic mandelonitrile compared to the wild type enzyme); F210I (mutant yields mostly insoluble protein, which suggests that the substitution hinders protein folding); F210I (the mutant shows lower specific activity towards racemic mandelonitrile compared to the wild type enzyme); I12A (mutant yields mostly insoluble protein, which suggests that the substitution hinders protein folding); I209A (3.9fold increase in specificity constants (kcat/Km) for racemic mandelonitrile); I209A (the mutant has higher enantioselectivity towards (R)-mandelonitrile with a kcat/Km value 3.9times higher compared to the wild type enzyme); I209G (mutant yields mostly insoluble protein, which suggests that the substitution hinders protein folding, moderate substrate inhibition by rac-mandelonitrile); I209G (the mutant shows lower specific activity towards racemic mandelonitrile compared to the wild type enzyme); L121F (6.9fold increase in specificity constants (kcat/Km) for racemic mandelonitrile); L121Y (5.3fold increase in specificity constants (kcat/Km) for racemic mandelonitrile, 4.2fold increase in kcat for racemic mandelonitrile, the mutant enzyme shows the same high (S)-enantioselectivity (98% ee) as wild-type enzyme. The mutant catalyzes the cleavage of 2-nitro-1-phenylethanol 4.8 times more efficiently than the wild type enzyme, this is similar to the 4.5-fold increase seen for mandelonitrile cleavage); L121Y (the mutant has high enantioselectivity towards (S)-mandelonitrile with a kcat value 4.2times higher and a kcat/Km value 5.3times higher compared to the wild type enzyme); L121Y/F125T (1.7fold increase in kcat for racemic mandelonitrile, 1.9fold increase in specificity constants (kcat/Km) for racemic mandelonitrile); L121Y/F125T (the mutant has high enantioselectivity towards (R)-mandelonitrile with a kcat value 4.2times higher and a kcat/Km value 1.7times higher compared to the wild type enzyme); L121Y/F125T (the mutant shows higher specific activity towards racemic mandelonitrile compared to the wild type enzyme); L121Y/F125T/L146M (5.5fold increase in activity over the wild type enzyme); L121Y/F125T/L146M (the mutant shows higher specific activity towards racemic mandelonitrile compared to the wild type enzyme); L121Y/L146M (the mutant shows higher specific activity towards racemic mandelonitrile compared to the wild type enzyme); L146M (the mutant shows lower specific activity towards racemic mandelonitrile compared to the wild type enzyme); L148F (the mutant shows lower specific activity towards racemic mandelonitrile compared to the wild type enzyme); L152F (1.5fold increase in specificity constants (kcat/Km) for racemic mandelonitrile); L152F (the mutant has higher enantioselectivity towards (R)-mandelonitrile with a kcat/Km value 1.5times higher compared to the wild type enzyme); V106F (the mutant shows lower specific activity towards racemic mandelonitrile compared to the wild type enzyme); V106F/L121Y (the mutant shows higher specific activity towards racemic mandelonitrile compared to the wild type enzyme); V106F/L121Y/F125T (3.3fold increase in kcat for racemic mandelonitrile, 5.5fold increase in specificity constants (kcat/Km) for racemic mandelonitrile); V106F/L121Y/F125T (the mutant has high enantioselectivity towards (R)-mandelonitrile with a kcat value 3.3times higher compared to the wild type enzyme)
Variants: Y133F (the mutant shows lower specific activity towards racemic mandelonitrile compared to the wild type enzyme)
Cloning: expressed in Escherichia coli BL21 cells; expression of wild-type and mutant enzymes in Escherichia coli BL21
Purification: Ni-NTA agarose column chromatography and Sephadex G-75 gel filtration
Names used: HNL; Hydroxynitrile lyase

Kawahara, N.; Asano, Y. Mutagenesis of an Asn156 residue in a surface region of S-selective hydroxynitrile lyase from Baliospermum montanum enhances catalytic efficiency and enantioselectivity (2015), ChemBioChem, 16, 1891-1895 .
Organisms: Baliospermum montanum
Protein: bmhnl (D1MX73)
Substrates and products: (R)-mandelonitrile <=> cyanide + benzaldehyde (low activity); (S)-mandelonitrile <=> cyanide + benzaldehyde; cyanide + benzaldehyde <=> (S)-mandelonitrile
KM: 0.28 mM for (R)-mandelonitrile (pH 4.23, 25°C, mutant enzyme H103C); 0.34 mM for (S)-mandelonitrile (pH 4.23, 25°C, mutant enzyme H103C); 0.47 mM for (S)-mandelonitrile (pH 4.23, 25°C, mutant enzyme H103C/N156D); 0.49 mM for (S)-mandelonitrile (pH 4.23, 25°C, mutant enzyme H103C/N156G); 0.61 mM for (R)-mandelonitrile (pH 4.23, 25°C, mutant enzyme H103C/N156D); 1.49 mM for (R)-mandelonitrile (pH 4.23, 25°C, mutant enzyme H103C/N156G)
kcat: 7.98 s-1 for (R)-mandelonitrile (pH 4.23, 25°C, mutant enzyme H103C); 9.27 s-1 for (R)-mandelonitrile (pH 4.23, 25°C, mutant enzyme H103C/N156D); 12.7 s-1 for (R)-mandelonitrile (pH 4.23, 25°C, mutant enzyme H103C/N156G); 52.9 s-1 for (S)-mandelonitrile (pH 4.23, 25°C, mutant enzyme H103C); 88.1 s-1 for (S)-mandelonitrile (pH 4.23, 25°C, mutant enzyme H103C/N156D); 122 s-1 for (S)-mandelonitrile (pH 4.23, 25°C, mutant enzyme H103C/N156G)
kcat/KM: 8.81 mM-1 s-1 for (R)-mandelonitrile (pH 4.23, 25°C, mutant enzyme H103C/N156G); 15.4 mM-1 s-1 for (R)-mandelonitrile (pH 4.23, 25°C, mutant enzyme H103C/N156D); 29.1 mM-1 s-1 for (R)-mandelonitrile (pH 4.23, 25°C, mutant enzyme H103C); 157 mM-1 s-1 for (S)-mandelonitrile (pH 4.23, 25°C, mutant enzyme H103C); 191 mM-1 s-1 for (S)-mandelonitrile (pH 4.23, 25°C, mutant enzyme H103C/N156D); 251 mM-1 s-1 for (S)-mandelonitrile (pH 4.23, 25°C, mutant enzyme H103C/N156G)
Variants: H103C (the mutated enzyme shows low enantioselectivity and specific activity for (S)-mandelonitrile synthesis. (S)-Mandelonitrile enantiomeric excess is 60%); H103C/N156D (hydroxynitrile lyase of mutant enzyme H103C/N156D is approximately four times higher than that for mutant enzyme H103C. (S)-Mandelonitrile enantiomeric excess is 32%); H103C/N156G (the specific activity of the H103C/N156G mutant for (S)-mandelonitrile production is raised to 154 U/mg (wild-type hydroxynitrile lyase: 52 U/mg). The enantiomeric excess is increased to 93% (wild-type: 55%). Km-value for (R)-mandelonitrile and kcat for (S)-mandelonitrile increase by the mutation at Asn156, thus contributing to the increase in enantiomeric excess)
Cloning: expression of wild-zyüe and mutant enzymes in Escherichia coli
Names used: S-selective hydroxynitrile lyase

Asano, Y.; Kawahara, N. A new S-hydroxynitrile lyase from Baliospermum montanum - its structure, molecular dynamics simulation, and improvement by protein engineering (2016), Ind. Biotechnol., 12, 91-97 .
Organisms: Baliospermum montanum
Substrates and products: cyanide + benzaldehyde -> (S)-mandelonitrile
Source tissue: leaf
Variants: H103C/N156G (the double mutant is suitable for (S)-mandelonitrile synthesis, improving its enantioselectivity and specific activity. The specific activity of the H103C/N156G mutant enzyme is improved to 154 U/mg from 52 U/mg as compared with wild type enzyme for (S)-mandelonitrile production, and the enantiomeric excess of (S)-mandelonitrile produced by the double mutant is increased to 93% from 55% compared with wild type enzyme)
Subunits: dimer (2 * 29500, SDS-PAGE)
Molecular weight: 60000-65000 Da (gel filtration)
Cloning: expression in Escherichia coli
Names used: S-hydroxynitrile lyase; S-stereoselective HNL

Van Rantwijk, F.; Stolz, A. Enzymatic cascade synthesis of (S)-2-hydroxycarboxylic amides and acids Cascade reactions employing a hydroxynitrile lyase, nitrile-converting enzymes and an amidase (2015), J. Mol. Catal. B, 114, 25-30 .
Organisms: Manihot esculenta
Protein: HNL (P52705)
Application: synthesis (synthesis of pure 2-hydroxycarboxylic acids as valuable synthetic building blocks. Development of bienzymatic cascades to convert aldehydes, via hydrocyanation and subsequent hydration or hydrolysis, into the corresponding (S)-2-hydroxycarboxylic amides and acids. The biocatalysts comprise an (S)-specific hydroxynitrile lyase combined with a nonselective nitrile hydratase or nitrilase. The key to success is preventing racemisation of the intermediate (S)-2-hydroxynitrile while adequately protecting the nitrile-converting enzyme, either in a cross-linked enzyme aggregate (CLEA) or in resting cells.Two biocatalyst systems for the synthesis of (S)-mandelic acid are developed: a combined cross-linked enzyme aggregate (combi-CLEA) of an (S)-hydroxynitrile lyase and a nitrilase, as well as a whole-cell Escherichia coli biocatalyst expressing both enzymes. The nitrilase formed large amounts of mandelicamide, which was remedied by including an amidase in the combi-CLEA as well as by using nitrilasevariants obtained by directed mutagenesis in the whole-cell biocatalyst. Excellent results with more than 95% conversion of benzaldehyde into (S)-mandelic acid with near-quantitative enantiomeric purity are obtained with both biocatalyst systems. Directed mutagenesis of the nitrilase provides an amide-selective whole-cell biocatalyst, which produces (S)-mandelic amide in near-stoichiometric yields. (S)-2-hydroxylalkanoic carboxamides are synthesised in the presence of CLEAs of hydroxynitrile lyase and nitrile hydratase)

Rauwerdink, A.; Lunzer, M.; Devamani, T.; Jones, B.; Mooney, J.; Zhang, Z.J.; Xu, J.H.; Kazlauskas, R.J.; Dean, A.M. Evolution of a catalytic mechanism (2016), Mol. Biol. Evol., 33, 971-979 .
Organisms: Hevea brasiliensis
Natural substrates and products: acetone cyanohydrin -> cyanide + acetone
Names used: Acetone cyanohydrin lyase; ACL

Zhao, Y.; Chen, N.; Mo, Y.; Cao, Z. A full picture of enzymatic catalysis by hydroxynitrile lyases from Hevea brasiliensis Protonation dependent reaction steps and residue-gated movement of the substrate and the product (2014), Phys. Chem. Chem. Phys., 16, 26864-26875 .
Organisms: Hevea brasiliensis
Protein: HNL (P52704)
Substrates and products: on the basis of extensive QM/MM MD and RAMD MD simulations, the catalytic mechanism of the enzyme and its substrate delivery and product (HCN) release are explored. The catalytic reaction approximately follows a two-stage mechanism. The first stage involves two fast processes including the proton abstraction of the substrate through a double-proton transfer and the C-CN bond cleavage, while the second stage concerns HCN formation and is rate-determining
Function: physiological function (hydroxynitrile lyases defend plants from herbivores and microbial attack by releasing cyanide from hydroxynitriles)